Reaction: NAD+ + Coenzyme A + 4-Hydroxy-2-oxoglutarate <-> NADH + H+ + CO2 + Malyl-CoA (SABIO-RK)

Escherichia coli: dihydrolipoyl dehydrogenase (EC 1.2.4.1 2.3.1.61 1.8.1.4), sucA (P0AFG3), sucB (P0AFG6), lpdA (P0A9P0). Source: Evidence for the identity and some comparative properties of alpha-ketoglutarate and 2-keto-4-hydroxyglutarate dehydrogenase activity (PMID 6985904).
  NAD+ + Coenzyme A + 4-Hydroxy-2-oxoglutarate => Malyl-CoA + NADH + H+ + CO2; pH 7.4, 25 °C; Km(4-Hydroxy-2-oxoglutarate) 0.000308 M, concentration(4-Hydroxy-2-oxoglutarate) 0.00017 to 0.001 M, concentration(unknown compound) 0.045 mg/ml, concentration(NAD+) 0.000333 M, concentration(Coenzyme A) 5e-05 M
  Coenzyme A + 4-Hydroxy-2-oxoglutarate + NAD+ => CO2 + Malyl-CoA + NADH + H+; inhibited by Glyoxylate; rate law Noncompetitive inhibition; pH 7.4, 25 °C; concentration(NAD+) 0.000333 M, concentration(Glyoxylate) 0 to 0.002 M, concentration(4-Hydroxy-2-oxoglutarate) 0.00017 to 0.001 M, Ki(Glyoxylate) 0.00173 M, concentration(unknown compound) 0.045 mg/ml, concentration(Coenzyme A) 5e-05 M
Sus scrofa: dihydrolipoyl dehydrogenase (EC 1.2.4.1 2.3.1.61 1.8.1.4), DLST (Q9N0F1), DLD (P09623). Source: Evidence for the identity and some comparative properties of alpha-ketoglutarate and 2-keto-4-hydroxyglutarate dehydrogenase activity (PMID 6985904).
  4-Hydroxy-2-oxoglutarate + Coenzyme A + NAD+ => NADH + CO2 + H+ + Malyl-CoA; tissue heart; pH 7.4, 25 °C; Km(4-Hydroxy-2-oxoglutarate) 0.00154 M, concentration(unknown compound) 0.045 mg/ml, concentration(NAD+) 0.000333 M, concentration(4-Hydroxy-2-oxoglutarate) 0.00017 to 0.001 M, concentration(Coenzyme A) 5e-05 M
  Coenzyme A + NAD+ + 4-Hydroxy-2-oxoglutarate => CO2 + Malyl-CoA + H+ + NADH; tissue heart; inhibited by Glyoxylate; rate law Noncompetitive inhibition; pH 7.4, 25 °C; concentration(Glyoxylate) 0 to 0.002 M, concentration(NAD+) 0.000333 M, concentration(4-Hydroxy-2-oxoglutarate) 0.00017 to 0.001 M, Ki(Glyoxylate) 0.0021 M, concentration(unknown compound) 0.045 mg/ml, concentration(Coenzyme A) 5e-05 M